OptFlux repository model iAbaylyiV4: L-homoserine biosynthesis
Organism: Acinetobacter baylyi ADP1
1 reaction and 1 gene.
The model file names no subsystems; reactions are grouped by the subsystem or pathway that their identifiers have in BiGG, VMH, KEGG or MetaCyc, so a group may be only a fragment of its pathway.

1. homoserine dehydrogenase (HOMOSERDEHYDROG-RXN)
   l-aspartate-semialdehyde + nadph <-> homoserine + nadp  (cytosol)
   Genes: ACIAD_RS01245 [ACIAD0264]